SH2 domain containing
Organism: Homo sapiens
Source: HGNC, mainclass

Members (101):
- ABL1, ABL2, BCAR3, BLK, BLNK, BMX, BTK, CHN1, CHN2, CISH, CLNK, CRK, CRKL, CSK, DAPP1, FER, FES, FGR, FRK, FYN, GRAP, GRAP2, GRAPL, GRB10, GRB14, GRB2, GRB7, HCK, HSH2D, INPP5D, INPPL1, ITK, JAK2, LCK, LCP2, LYN, MATK, NCK1, NCK2, PIK3R1, PIK3R2, PIK3R3, PLCG1, PLCG2, PTK6, PTPN11, PTPN6, RASA1, SH2B1, SH2B2
- SH2B3, SH2D1A, SH2D1B, SH2D2A, SH2D3A, SH2D3C, SH2D4A, SH2D4B, SH2D6, SH2D7, SH3BP2, SHB, SHC1, SHC2, SHC3, SHC4, SHD, SHE, SHF, SLA, SLA2, SOCS1, SOCS2, SOCS3, SOCS4, SOCS5, SOCS6, SOCS7, SRC, SRMS, STAP1, STAT1, STAT2, STAT3, STAT4, STAT5A, STAT5B, STAT6, SUPT6H, SYK, TEC, TNS1, TNS2, TNS3, TNS4, TXK, VAV1, VAV2, VAV3, YES1
- ZAP70